Organism: Saccharomyces cerevisiae S288C
EC: 3.1.1.13
Location: Membrane; Single-pass type III membrane protein. Lipid droplet
General function: Involved in lipid metabolic process
Specific function: Mediates the hydrolysis of steryl esters. Required for mobilization of steryl ester, thereby playing a central role in lipid metabolism. May have weak lipase activity toward triglycerides upon some conditions, however, the relevance of such activity is unclear in vivo

Reactions:
TG(16:0/16:0/16:0) + water => hydron + Fatty Acid + DG(16:0/16:0/0:0)
TG(10:0/10:0/10:0) + water => hydron + Palmitic acid + DG(10:0/10:0/0:0)
TG(10:0/10:0/12:0) + water => hydron + Palmitic acid + DG(10:0/12:0/0:0)
TG(10:0/10:0/14:0) + water => hydron + Palmitic acid + DG(10:0/14:0/0:0)
TG(10:0/12:0/12:0) + water => hydron + Palmitic acid + DG(10:0/12:0/0:0)
ergosterol + fatty acid <=> ergosterol ester + water
24-methylidene-5alpha-cholest-8-en-3beta-ol + fatty acid <=> fecosterol ester + water
zymosterol + fatty acid <=> zymosterol ester + water
TG(10:0/10:0/14:1(9Z)) + water => hydron + Palmitic acid + DG(10:0/14:1(9Z)/0:0)
TG(10:0/10:0/10:0) + water => hydron + Fatty Acid + DG(10:0/10:0/0:0)
TG(10:0/10:0/12:0) + water => hydron + Fatty Acid + DG(10:0/12:0/0:0)
TG(10:0/10:0/14:0) + water => hydron + Fatty Acid + DG(10:0/14:0/0:0)
TG(10:0/12:0/12:0) + water => hydron + Fatty Acid + DG(10:0/12:0/0:0)
TG(10:0/10:0/14:1(9Z)) + water => hydron + Fatty Acid + DG(10:0/14:1(9Z)/0:0)
TG(10:0/10:0/16:0) + water => hydron + Fatty Acid + DG(10:0/16:0/0:0)
TG(10:0/12:0/14:0) + water => hydron + Fatty Acid + DG(10:0/14:0/0:0)
TG(12:0/12:0/12:0) + water => hydron + Fatty Acid + DG(12:0/12:0/0:0)
TG(10:0/10:0/16:1(9Z)) + water => hydron + Fatty Acid + DG(10:0/16:1(9Z)/0:0)
TG(10:0/12:0/14:1(9Z)) + water => hydron + Fatty Acid + DG(10:0/14:1(9Z)/0:0)
TG(10:0/10:0/18:0) + water => hydron + Fatty Acid + DG(10:0/18:0/0:0)
TG(10:0/12:0/16:0) + water => hydron + Fatty Acid + DG(10:0/16:0/0:0)
TG(10:0/14:0/14:0) + water => hydron + Fatty Acid + DG(10:0/14:0/0:0)
TG(12:0/12:0/14:0) + water => hydron + Fatty Acid + DG(12:0/14:0/0:0)
TG(10:0/10:0/18:1(9Z)) + water => hydron + Fatty Acid + DG(10:0/18:1(9Z)/0:0)
TG(10:0/12:0/16:1(9Z)) + water => hydron + Fatty Acid + DG(10:0/16:1(9Z)/0:0)
TG(10:0/14:0/14:1(9Z)) + water => hydron + Fatty Acid + DG(10:0/14:1(9Z)/0:0)
TG(12:0/12:0/14:1(9Z)) + water => hydron + Fatty Acid + DG(12:0/14:1(9Z)/0:0)
TG(10:0/10:0/20:0) + water => hydron + Fatty Acid + DG(10:0/20:0/0:0)
TG(10:0/12:0/18:0) + water => hydron + Fatty Acid + DG(10:0/18:0/0:0)
TG(10:0/14:0/16:0) + water => hydron + Fatty Acid + DG(10:0/16:0/0:0)
TG(10:0/15:0/15:0) + water => hydron + Fatty Acid + DG(10:0/15:0/0:0)
TG(12:0/12:0/16:0) + water => hydron + Fatty Acid + DG(12:0/16:0/0:0)
TG(12:0/14:0/14:0) + water => hydron + Fatty Acid + DG(12:0/14:0/0:0)
TG(10:0/10:0/20:1(13Z)) + water => hydron + Fatty Acid + DG(10:0/20:1(13Z)/0:0)
TG(10:0/12:0/18:1(9Z)) + water => hydron + Fatty Acid + DG(10:0/18:1(9Z)/0:0)
TG(10:0/14:0/16:1(9Z)) + water => hydron + Fatty Acid + DG(10:0/16:1(9Z)/0:0)
TG(10:0/14:1(9Z)/16:0) + water => hydron + Fatty Acid + DG(10:0/16:0/0:0)
TG(10:0/15:0/15:1(9Z)) + water => hydron + Fatty Acid + DG(10:0/15:1(9Z)/0:0)
TG(12:0/12:0/16:1(9Z)) + water => hydron + Fatty Acid + DG(12:0/16:1(9Z)/0:0)
TG(12:0/14:0/14:1(9Z)) + water => hydron + Fatty Acid + DG(12:0/14:1(9Z)/0:0)
TG(10:0/14:1(9Z)/16:1(9Z)) + water => hydron + Fatty Acid + DG(10:0/16:1(9Z)/0:0)
TG(10:0/15:1(9Z)/15:1(9Z)) + water => hydron + Fatty Acid + DG(10:0/15:1(9Z)/0:0)
TG(12:0/14:1(9Z)/14:1(9Z)) + water => hydron + Fatty Acid + DG(12:0/14:1(9Z)/0:0)
TG(10:0/10:0/22:0) + water => hydron + Fatty Acid + DG(10:0/22:0/0:0)
TG(10:0/12:0/20:0) + water => hydron + Fatty Acid + DG(10:0/20:0/0:0)
TG(10:0/14:0/18:0) + water => hydron + Fatty Acid + DG(10:0/18:0/0:0)
TG(10:0/16:0/16:0) + water => hydron + Fatty Acid + DG(10:0/16:0/0:0)
TG(12:0/12:0/18:0) + water => hydron + Fatty Acid + DG(12:0/18:0/0:0)
TG(12:0/14:0/16:0) + water => hydron + Fatty Acid + DG(12:0/16:0/0:0)
TG(12:0/15:0/15:0) + water => hydron + Fatty Acid + DG(12:0/15:0/0:0)
Trimyristin + water => hydron + Fatty Acid + DG(14:0/14:0/0:0)
TG(10:0/10:0/22:1(13Z)) + water => hydron + Fatty Acid + DG(16:0/16:0/0:0)
TG(10:0/12:0/20:1(13Z)) + water => hydron + Fatty Acid + DG(10:0/20:1(13Z)/0:0)
TG(10:0/14:0/18:1(9Z)) + water => hydron + Fatty Acid + DG(10:0/18:1(9Z)/0:0)
TG(10:0/14:1(9Z)/18:0) + water => hydron + Fatty Acid + DG(10:0/18:0/0:0)
TG(10:0/16:0/16:1(9Z)) + water => hydron + Fatty Acid + DG(10:0/16:1(9Z)/0:0)
TG(12:0/12:0/18:1(9Z)) + water => hydron + Fatty Acid + DG(12:0/18:1(9Z)/0:0)
TG(12:0/14:0/16:1(9Z)) + water => hydron + Fatty Acid + DG(12:0/16:1(9Z)/0:0)
TG(12:0/14:1(9Z)/16:0) + water => hydron + Fatty Acid + DG(12:0/16:0/0:0)
TG(12:0/15:0/15:1(9Z)) + water => hydron + Fatty Acid + DG(12:0/15:1(9Z)/0:0)
TG(10:0/10:0/22:1(13Z)) + water => hydron + Fatty Acid + DG(10:0/10:0/0:0)
TG(14:0/14:0/14:1(9Z)) + water => hydron + Fatty Acid + DG(14:0/14:1(9Z)/0:0)
TG(10:0/14:1(9Z)/18:1(9Z)) + water => hydron + Fatty Acid + DG(10:0/18:1(9Z)/0:0)
TG(10:0/16:1(9Z)/16:1(9Z)) + water => hydron + Fatty Acid + DG(10:0/16:1(9Z)/0:0)
TG(12:0/14:1(9Z)/16:1(9Z)) + water => hydron + Fatty Acid + DG(12:0/16:1(9Z)/0:0)
TG(12:0/15:1(9Z)/15:1(9Z)) + water => hydron + Fatty Acid + DG(12:0/15:1(9Z)/0:0)
TG(14:0/14:1(9Z)/14:1(9Z)) + water => hydron + Fatty Acid + DG(14:0/14:1(9Z)/0:0)
TG(14:1(9Z)/14:1(9Z)/14:1(9Z)) + water => hydron + Fatty Acid + DG(14:1(9Z)/14:1(9Z)/0:0)
TG(10:0/15:0/18:0) + water => hydron + Fatty Acid + DG(10:0/18:0/0:0)
TG(12:0/15:0/16:0) + water => hydron + Fatty Acid + DG(12:0/16:0/0:0)
TG(14:0/14:0/15:0) + water => hydron + Fatty Acid + DG(14:0/15:0/0:0)
TG(10:0/10:0/23:1(9Z)) + water => hydron + Fatty Acid + DG(10:0/23:1(9Z)/0:0)
TG(10:0/15:0/18:1(9Z)) + water => hydron + Fatty Acid + DG(10:0/18:1(9Z)/0:0)
TG(10:0/15:1(9Z)/18:0) + water => hydron + Fatty Acid + DG(10:0/15:1(9Z)/0:0)
TG(12:0/15:0/16:1(9Z)) + water => hydron + Fatty Acid + DG(12:0/16:1(9Z)/0:0)
TG(12:0/15:1(9Z)/16:0) + water => hydron + Fatty Acid + DG(12:0/15:1(9Z)/0:0)
TG(14:0/14:0/15:1(9Z)) + water => hydron + Fatty Acid + DG(14:0/15:1(9Z)/0:0)
TG(14:0/14:1(9Z)/15:0) + water => hydron + Fatty Acid + DG(14:0/15:0/0:0)
TG(10:0/15:1(9Z)/18:1(9Z)) + water => hydron + Fatty Acid + DG(10:0/15:1(9Z)/0:0)
TG(12:0/15:1(9Z)/16:1(9Z)) + water => hydron + Fatty Acid + DG(12:0/15:1(9Z)/0:0)
TG(14:0/14:1(9Z)/15:1(9Z)) + water => hydron + Fatty Acid + DG(14:0/15:1(9Z)/0:0)
TG(14:1(9Z)/14:1(9Z)/15:0) + water => hydron + Fatty Acid + DG(14:1(9Z)/15:0/0:0)
TG(10:0/10:0/24:0) + water => hydron + Fatty Acid + DG(10:0/24:0/0:0)
TG(10:0/12:0/22:0) + water => hydron + Fatty Acid + DG(10:0/22:0/0:0)
TG(10:0/14:0/20:0) + water => hydron + Fatty Acid + DG(10:0/20:0/0:0)
TG(10:0/16:0/18:0) + water => hydron + Fatty Acid + DG(10:0/18:0/0:0)
TG(12:0/12:0/20:0) + water => hydron + Fatty Acid + DG(12:0/20:0/0:0)
TG(12:0/14:0/18:0) + water => hydron + Fatty Acid + DG(12:0/18:0/0:0)
TG(12:0/16:0/16:0) + water => hydron + Fatty Acid + DG(12:0/16:0/0:0)
TG(14:0/14:0/16:0) + water => hydron + Fatty Acid + DG(14:0/16:0/0:0)
TG(14:0/15:0/15:0) + water => hydron + Fatty Acid + DG(14:0/15:0/0:0)
TG(10:0/10:0/24:1(15Z)) + water => hydron + Fatty Acid + DG(10:0/10:0/0:0)
TG(10:0/12:0/22:1(13Z)) + water => hydron + Fatty Acid + DG(10:0/12:0/0:0)
TG(10:0/14:0/20:1(13Z)) + water => hydron + Fatty Acid + DG(10:0/20:1(13Z)/0:0)
TG(10:0/14:1(9Z)/20:0) + water => hydron + Fatty Acid + DG(10:0/20:0/0:0)
TG(10:0/16:0/18:1(9Z)) + water => hydron + Fatty Acid + DG(10:0/18:1(9Z)/0:0)
TG(10:0/16:1(9Z)/18:0) + water => hydron + Fatty Acid + DG(10:0/18:0/0:0)
TG(12:0/12:0/20:1(13Z)) + water => hydron + Fatty Acid + DG(12:0/20:1(13Z)/0:0)
TG(12:0/14:0/18:1(9Z)) + water => hydron + Fatty Acid + DG(12:0/18:1(9Z)/0:0)
TG(12:0/14:1(9Z)/18:0) + water => hydron + Fatty Acid + DG(12:0/18:0/0:0)
TG(12:0/16:0/16:1(9Z)) + water => hydron + Fatty Acid + DG(12:0/16:1(9Z)/0:0)
TG(14:0/14:0/16:1(9Z)) + water => hydron + Fatty Acid + DG(14:0/16:1(9Z)/0:0)
TG(14:0/14:1(9Z)/16:0) + water => hydron + Fatty Acid + DG(14:0/16:0/0:0)
TG(14:0/15:0/15:1(9Z)) + water => hydron + Fatty Acid + DG(14:0/15:1(9Z)/0:0)
TG(14:1(9Z)/15:0/15:0) + water => hydron + Fatty Acid + DG(14:1(9Z)/15:0/0:0)
TG(10:0/14:1(9Z)/20:1(13Z)) + water => hydron + Fatty Acid + DG(10:0/20:1(13Z)/0:0)
TG(10:0/16:1(9Z)/18:1(9Z)) + water => hydron + Fatty Acid + DG(10:0/18:1(9Z)/0:0)
TG(12:0/14:1(9Z)/18:1(9Z)) + water => hydron + Fatty Acid + DG(12:0/18:1(9Z)/0:0)
TG(12:0/16:1(9Z)/16:1(9Z)) + water => hydron + Fatty Acid + DG(12:0/16:1(9Z)/0:0)
TG(14:0/14:1(9Z)/16:1(9Z)) + water => hydron + Fatty Acid + DG(14:0/16:1(9Z)/0:0)
TG(14:0/15:1(9Z)/15:1(9Z)) + water => hydron + Fatty Acid + DG(14:0/15:1(9Z)/0:0)
TG(14:1(9Z)/14:1(9Z)/16:0) + water => hydron + Fatty Acid + DG(14:1(9Z)/16:0/0:0)
TG(14:1(9Z)/15:0/15:1(9Z)) + water => hydron + Fatty Acid + DG(14:1(9Z)/15:1(9Z)/0:0)
TG(10:0/10:0/25:0) + water => hydron + Fatty Acid + DG(10:0/25:0/0:0)
TG(10:0/15:0/20:0) + water => hydron + Fatty Acid + DG(10:0/20:0/0:0)
TG(12:0/15:0/18:0) + water => hydron + Fatty Acid + DG(12:0/18:0/0:0)
TG(14:0/15:0/16:0) + water => hydron + Fatty Acid + DG(14:0/16:0/0:0)
TG(15:0/15:0/15:0) + water => hydron + Fatty Acid + DG(15:0/15:0/0:0)
TG(10:0/10:0/25:1(15Z)) + water => hydron + Fatty Acid + DG(10:0/10:0/0:0)
TG(10:0/12:0/23:1(9Z)) + water => hydron + Fatty Acid + DG(10:0/23:1(9Z)/0:0)
TG(10:0/15:0/20:1(13Z)) + water => hydron + Fatty Acid + DG(10:0/20:1(13Z)/0:0)
TG(10:0/15:1(9Z)/20:0) + water => hydron + Fatty Acid + DG(10:0/15:1(9Z)/0:0)
TG(12:0/15:0/18:1(9Z)) + water => hydron + Fatty Acid + DG(12:0/18:1(9Z)/0:0)
TG(12:0/15:1(9Z)/18:0) + water => hydron + Fatty Acid + DG(12:0/15:1(9Z)/0:0)
TG(14:0/15:0/16:1(9Z)) + water => hydron + Fatty Acid + DG(14:0/16:1(9Z)/0:0)
TG(14:0/15:1(9Z)/16:0) + water => hydron + Fatty Acid + DG(14:0/15:1(9Z)/0:0)
TG(14:1(9Z)/15:0/16:0) + water => hydron + Fatty Acid + DG(14:1(9Z)/16:0/0:0)
TG(15:0/15:0/15:1(9Z)) + water => hydron + Fatty Acid + DG(15:0/15:1(9Z)/0:0)
TG(10:0/15:1(9Z)/20:1(13Z)) + water => hydron + Fatty Acid + DG(10:0/15:1(9Z)/0:0)
TG(12:0/15:1(9Z)/18:1(9Z)) + water => hydron + Fatty Acid + DG(12:0/15:1(9Z)/0:0)
TG(14:0/15:1(9Z)/16:1(9Z)) + water => hydron + Fatty Acid + DG(14:0/15:1(9Z)/0:0)
TG(14:1(9Z)/15:0/16:1(9Z)) + water => hydron + Fatty Acid + DG(14:1(9Z)/16:1(9Z)/0:0)
TG(14:1(9Z)/15:1(9Z)/16:0) + water => hydron + Fatty Acid + DG(14:1(9Z)/15:1(9Z)/0:0)
TG(15:0/15:1(9Z)/15:1(9Z)) + water => hydron + Fatty Acid + DG(15:0/15:1(9Z)/0:0)
TG(14:1(9Z)/15:1(9Z)/16:1(9Z)) + water => hydron + Fatty Acid + DG(14:1(9Z)/15:1(9Z)/0:0)
TG(15:1(9Z)/15:1(9Z)/15:1(9Z)) + water => hydron + Fatty Acid + DG(15:1(9Z)/15:1(9Z)/0:0)
TG(10:0/10:0/26:0) + water => hydron + Fatty Acid + DG(10:0/26:0/0:0)
TG(10:0/12:0/24:0) + water => hydron + Fatty Acid + DG(10:0/24:0/0:0)
TG(10:0/14:0/22:0) + water => hydron + Fatty Acid + DG(10:0/22:0/0:0)
TG(10:0/16:0/20:0) + water => hydron + Fatty Acid + DG(10:0/20:0/0:0)
TG(10:0/18:0/18:0) + water => hydron + Fatty Acid + DG(10:0/18:0/0:0)
TG(12:0/12:0/22:0) + water => hydron + Fatty Acid + DG(12:0/22:0/0:0)
TG(12:0/14:0/20:0) + water => hydron + Fatty Acid + DG(12:0/20:0/0:0)
TG(12:0/16:0/18:0) + water => hydron + Fatty Acid + DG(12:0/18:0/0:0)
TG(14:0/14:0/18:0) + water => hydron + Fatty Acid + DG(14:0/18:0/0:0)
TG(14:0/16:0/16:0) + water => hydron + Fatty Acid + DG(14:0/16:0/0:0)
TG(15:0/15:0/16:0) + water => hydron + Fatty Acid + DG(15:0/16:0/0:0)
TG(10:0/10:0/26:1(5Z)) + water => hydron + Fatty Acid + DG(10:0/10:0/0:0)
TG(10:0/12:0/24:1(15Z)) + water => hydron + Fatty Acid + DG(10:0/12:0/0:0)
TG(10:0/14:0/22:1(13Z)) + water => hydron + Fatty Acid + DG(10:0/14:0/0:0)
TG(10:0/14:1(9Z)/22:0) + water => hydron + Fatty Acid + DG(10:0/22:0/0:0)
TG(10:0/16:0/20:1(13Z)) + water => hydron + Fatty Acid + DG(10:0/20:1(13Z)/0:0)
TG(10:0/16:1(9Z)/20:0) + water => hydron + Fatty Acid + DG(10:0/20:0/0:0)
TG(10:0/18:0/18:1(9Z)) + water => hydron + Fatty Acid + DG(10:0/18:1(9Z)/0:0)
TG(12:0/12:0/22:1(13Z)) + water => hydron + Fatty Acid + DG(12:0/12:0/0:0)
TG(12:0/14:0/20:1(13Z)) + water => hydron + Fatty Acid + DG(12:0/20:1(13Z)/0:0)
TG(12:0/14:1(9Z)/20:0) + water => hydron + Fatty Acid + DG(12:0/20:0/0:0)
TG(12:0/16:0/18:1(9Z)) + water => hydron + Fatty Acid + DG(12:0/18:1(9Z)/0:0)
TG(12:0/16:1(9Z)/18:0) + water => hydron + Fatty Acid + DG(12:0/18:0/0:0)
TG(14:0/14:0/18:1(9Z)) + water => hydron + Fatty Acid + DG(14:0/18:1(9Z)/0:0)
TG(14:0/14:1(9Z)/18:0) + water => hydron + Fatty Acid + DG(14:0/18:0/0:0)
TG(14:0/16:0/16:1(9Z)) + water => hydron + Fatty Acid + DG(14:0/16:1(9Z)/0:0)
TG(14:1(9Z)/16:0/16:0) + water => hydron + Fatty Acid + DG(14:1(9Z)/16:0/0:0)
TG(15:0/15:0/16:1(9Z)) + water => hydron + Fatty Acid + DG(15:0/16:1(9Z)/0:0)
TG(15:0/15:1(9Z)/16:0) + water => hydron + Fatty Acid + DG(15:0/15:1(9Z)/0:0)
TG(10:0/14:1(9Z)/22:1(13Z)) + water => hydron + Fatty Acid + DG(10:0/14:1(9Z)/0:0)
TG(10:0/16:1(9Z)/20:1(13Z)) + water => hydron + Fatty Acid + DG(10:0/20:1(13Z)/0:0)
TG(10:0/18:1(9Z)/18:1(9Z)) + water => hydron + Fatty Acid + DG(10:0/18:1(9Z)/0:0)
TG(12:0/14:1(9Z)/20:1(13Z)) + water => hydron + Fatty Acid + DG(12:0/20:1(13Z)/0:0)
TG(12:0/16:1(9Z)/18:1(9Z)) + water => hydron + Fatty Acid + DG(12:0/18:1(9Z)/0:0)
TG(14:0/14:1(9Z)/18:1(9Z)) + water => hydron + Fatty Acid + DG(14:0/18:1(9Z)/0:0)
TG(14:0/16:1(9Z)/16:1(9Z)) + water => hydron + Fatty Acid + DG(14:0/16:1(9Z)/0:0)
TG(14:1(9Z)/14:1(9Z)/18:0) + water => hydron + Fatty Acid + DG(14:1(9Z)/18:0/0:0)
TG(14:1(9Z)/16:0/16:1(9Z)) + water => hydron + Fatty Acid + DG(14:1(9Z)/16:1(9Z)/0:0)
TG(15:0/15:1(9Z)/16:1(9Z)) + water => hydron + Fatty Acid + DG(15:0/15:1(9Z)/0:0)
TG(15:1(9Z)/15:1(9Z)/16:0) + water => hydron + Fatty Acid + DG(15:1(9Z)/15:1(9Z)/0:0)
TG(10:0/10:0/27:0) + water => hydron + Fatty Acid + DG(10:0/10:0/0:0)
TG(10:0/12:0/25:0) + water => hydron + Fatty Acid + DG(10:0/25:0/0:0)
TG(10:0/15:0/22:0) + water => hydron + Fatty Acid + DG(10:0/22:0/0:0)
TG(12:0/15:0/20:0) + water => hydron + Fatty Acid + DG(12:0/20:0/0:0)
TG(14:0/15:0/18:0) + water => hydron + Fatty Acid + DG(14:0/18:0/0:0)
TG(15:0/16:0/16:0) + water => hydron + Fatty Acid + DG(15:0/16:0/0:0)
TG(10:0/10:0/28:0) + water => hydron + Fatty Acid + DG(10:0/28:0/0:0)
TG(10:0/12:0/26:0) + water => hydron + Fatty Acid + DG(10:0/26:0/0:0)
TG(10:0/14:0/24:0) + water => hydron + Fatty Acid + DG(10:0/24:0/0:0)
TG(10:0/16:0/22:0) + water => hydron + Fatty Acid + DG(10:0/22:0/0:0)
TG(10:0/18:0/20:0) + water => hydron + Fatty Acid + DG(10:0/20:0/0:0)
TG(12:0/12:0/24:0) + water => hydron + Fatty Acid + DG(12:0/24:0/0:0)
TG(12:0/14:0/22:0) + water => hydron + Fatty Acid + DG(12:0/22:0/0:0)
TG(12:0/16:0/20:0) + water => hydron + Fatty Acid + DG(12:0/20:0/0:0)
TG(12:0/18:0/18:0) + water => hydron + Fatty Acid + DG(12:0/18:0/0:0)
TG(14:0/14:0/20:0) + water => hydron + Fatty Acid + DG(14:0/20:0/0:0)
TG(14:0/16:0/18:0) + water => hydron + Fatty Acid + DG(14:0/18:0/0:0)
TG(15:0/15:0/18:0) + water => hydron + Fatty Acid + DG(15:0/18:0/0:0)
TG(10:0/10:0/29:0) + water => hydron + Fatty Acid + DG(10:0/10:0/0:0)
TG(10:0/12:0/27:0) + water => hydron + Fatty Acid + DG(10:0/12:0/0:0)
TG(10:0/14:0/25:0) + water => hydron + Fatty Acid + DG(10:0/25:0/0:0)
TG(10:0/15:0/24:0) + water => hydron + Fatty Acid + DG(10:0/24:0/0:0)
TG(12:0/12:0/25:0) + water => hydron + Fatty Acid + DG(12:0/12:0/0:0)
TG(12:0/15:0/22:0) + water => hydron + Fatty Acid + DG(12:0/22:0/0:0)
TG(14:0/15:0/20:0) + water => hydron + Fatty Acid + DG(14:0/20:0/0:0)
TG(15:0/16:0/18:0) + water => hydron + Fatty Acid + DG(15:0/18:0/0:0)
TG(10:0/10:0/30:0) + water => hydron + Fatty Acid + DG(10:0/30:0/0:0)
TG(10:0/12:0/28:0) + water => hydron + Fatty Acid + DG(10:0/28:0/0:0)
TG(10:0/14:0/26:0) + water => hydron + Fatty Acid + DG(10:0/26:0/0:0)
TG(10:0/15:0/25:0) + water => hydron + Fatty Acid + DG(10:0/25:0/0:0)
TG(10:0/16:0/24:0) + water => hydron + Fatty Acid + DG(10:0/24:0/0:0)
TG(10:0/18:0/22:0) + water => hydron + Fatty Acid + DG(10:0/22:0/0:0)
TG(10:0/20:0/20:0) + water => hydron + Fatty Acid + DG(10:0/20:0/0:0)
TG(12:0/12:0/26:0) + water => hydron + Fatty Acid + DG(12:0/26:0/0:0)
TG(12:0/14:0/24:0) + water => hydron + Fatty Acid + DG(12:0/24:0/0:0)
TG(12:0/16:0/22:0) + water => hydron + Fatty Acid + DG(12:0/22:0/0:0)
TG(12:0/18:0/20:0) + water => hydron + Fatty Acid + DG(12:0/20:0/0:0)
TG(14:0/14:0/22:0) + water => hydron + Fatty Acid + DG(14:0/22:0/0:0)

Protein: Sterol esterase TGL1 (TGL1, YKL140W, UniProt P34163); also called Triglyceride lipase-cholesterol esterase 1 (part 1 of 2)